Relations of Homo sapiens EFCAB5 in Comparative Toxicogenomics Database, through Pathway Commons

EFCAB5 is affected by Arsenic [PMID 25304211]; FR900359 [PMID 37730182]; N-Nitrosopyrrolidine [PMID 32234424]; amiodarone [PMID 19774075]; aristolochic acid A [PMID 33212167]; bisphenol A [PMID 31601247]; fulvestrant [PMID 31601247].